# aspartate 4-decarboxylase
KEGG ortholog K09758
Symbol: asdA
EC: 4.1.1.12

Reactions catalysed
  L-Aspartate <=> L-Alanine + CO2 (R00397)
  3-Sulfino-L-alanine <=> L-Alanine + Sulfur dioxide (R00863)

Pathways
  Alanine, aspartate and glutamate metabolism (map00250)
  Cysteine and methionine metabolism (map00270)
  Metabolic pathways (map01100)
  Biosynthesis of amino acids (map01230)

Functional classification
  Enzymes > 4. Lyases > 4.1  Carbon-carbon lyases > 4.1.1  Carboxy-lyases > 4.1.1.12  aspartate 4-decarboxylase

Cross-references
  GO: 0047688

References
  Abe K et al. Plasmid-encoded asp operon confers a proton motive metabolic cycle catalyzed by an aspartate-alanine exchange reaction. J Bacteriol 184:2906-13 (2002) doi:10.1128/JB.184.11.2906-2913.2002
